Ortholog: NADH-ubiquinone oxidoreductase chain 5
KEGG ortholog K03883
Symbol: ND5
EC: 7.1.1.2

Reactions catalysed:
* Ubiquinone + NADH + H+ + 4 H+ <=> Ubiquinol + NAD+ + 4 H+ (R11945)
* Ubiquinol + Acceptor <=> Ubiquinone + Reduced acceptor (R02166)

Pathways:
* Oxidative phosphorylation (map00190)
* Metabolic pathways (map01100)
* Thermogenesis (map04714)
* Retrograde endocannabinoid signaling (map04723)
* Alzheimer disease (map05010)
* Parkinson disease (map05012)
* Amyotrophic lateral sclerosis (map05014)
* Huntington disease (map05016)
* Prion disease (map05020)
* Pathways of neurodegeneration - multiple diseases (map05022)
* Chemical carcinogenesis - reactive oxygen species (map05208)
* Diabetic cardiomyopathy (map05415)

Modules:
* NADH:ubiquinone oxidoreductase, mitochondria (M00142)

Diseases:
* Leber hereditary optic atrophy (H00068)
* Mitochondrial complex I deficiency (H00473)
* MELAS syndrome (H01347)
* Kearns-Sayre syndrome (H01355)
* Myoclonic Epilepsy and Ragged-Red Fiber Disease (H01356)

Functional classification:
* KEGG Orthology (KO) > Brite Hierarchies > Protein families: genetic information processing > Mitochondrial biogenesis
* Enzymes > 7. Translocases > 7.1  Catalysing the translocation of protons > 7.1.1  Linked to oxidoreductase reactions > 7.1.1.2  NADH:ubiquinone reductase (H+-translocating)
* Mitochondrial biogenesis > Mitochondrial DNA transcription, translation, and replication factors > Mitochondrial DNA-encoded proteins > Mitochondrial respiratory chain complex I

Genes in model organisms:
* Homo sapiens (human): MT-ND5
* Mus musculus (house mouse): mt-Nd5
* Drosophila melanogaster (fruit fly): ND5
* Caenorhabditis elegans (nematode): ND5
* Arabidopsis thaliana (thale cress): nad5
* Rattus norvegicus (rat): mt-Nd5
* Danio rerio (zebrafish): mt-nd5
* Oryza sativa japonica (Japanese rice): nad5

Cross-references:
* GO: 0008137
* TC: 3.D.1.6

References:
* Corral M et al. Increased level of the mitochondrial ND5 transcript in chemically induced rat hepatomas. Exp Cell Res 184:158-66 (1989) PMID:2507335
